Cytochrome metabolism in Homo sapiens
Subsystem of Recon 2, a genome-scale metabolic model of Homo sapiens, version 2.04. It holds 15 reactions and 16 genes.

1. 4-Nitrophenol Sulfotransferase, EC 2.8.2.1
   (2R,3S,4R,5R)-5-(6-amino-9H-purin-9-yl)-4-hydroxy-2-({[(sulfonatooxy)phosphinato]oxy}methyl)oxolan-3-yl phosphate + 4-nitrophenolate → H+ + adenosine 3',5'-bismonophosphate(4-) + 4-Nitrophenyl sulfate  (cytosol)
   Genes: (SULT1A2) or (SULT1A1) or (SULT1A2) or (SULT1A3) or (SULT1A1) or (SULT1A3) or (SULT1A1) or (SULT1A1) or (SULT1A3) or (SULT1A1)
   Evidence: PMID 11535246, 15293241
   Note: RS/TV (6/14/05)

2. Fatty acid omega-hydroxylase
   O2 + H+ + NADPH + laurate → H2O + NADP+ + omega hydroxy dodecanoate (n-C12:0)  (cytosol)
   Genes: CYP4A11
   Evidence: PMID 11996015, 7679927, 8274222
   Note: fatty acid hydroxylation NJ

3. Fatty acid omega-hydroxylase
   O2 + H+ + NADPH + tetradecanoate (n-C14:0) → H2O + NADP+ + omega hydroxy tetradecanoate (n-C14:0)  (cytosol)
   Genes: CYP4A11
   Evidence: PMID 11996015, 7679927, 8274222
   Note: fatty acid omega hydroxylation NJ

4. Fatty acid omega-hydroxylase, EC 1.14.13.
   O2 + H+ + NADPH + Hexadecanoate (n-C16:0) → H2O + NADP+ + omega hydroxy hexadecanoate (n-C16:0)  (cytosol)
   Genes: CYP4A11
   Evidence: PMID 11996015, 7679927, 8274222
   Note: fatty acid omega hydroxylation NJ

5. cytochrome P450 2A6, EC 1.14.14.1
   O2 + H+ + NADPH + Coumarin; 2H-1-Benzopyran-2-one → H2O + NADP+ + umbelliferone  (cytosol)
   Genes: (CYP2A13) or (CYP2A6)
   Evidence: PMID 15579107, 9827545
   Note: coumarin: 7 hydroxylation assumed to take place on outer membrane - xenobiotic metabolism NJ

6. cytochrome P450 2C18, EC 1.14.14.1
   0.5 O2 + H+ + NADPH + antipyrine → NADP+ + methanol + demethylated antipyrine  (cytosol)
   Genes: CYP2C18
   Evidence: PMID 15579107, 8110777
   Note: antipyrine N-demethylation assumed to take place on outer membrane stoichiometry inferred (methanol production vs methane production?) NJ

7. cytochrome P450 2C19
   O2 + H+ + NADPH + Omeprazole c → H2O + NADP+ + 5 hydroxy omeprazole  (cytosol)
   Genes: CYP2C19
   Evidence: PMID 15579107, 3442670
   Note: omeprazole 5 methyl hydroxylation assumed to take place on outer membrane - since a xenobiotic NJ

8. cytochrome P450 2C8
   O2 + H+ + NADPH + paclitaxel → H2O + NADP+ + 6 alpha hydroxy taxol/ 6 alpha hydroxy paclitaxel  (cytosol)
   Genes: (CYP2C8) or (CYP2C8)
   Evidence: PMID 15579107
   Note: paclitaxol 6 alpha hydroxylation assumed to take place on outer membrane - xenobiotic metabolism NJ

9. cytochrome P450 2C9, EC 1.14.14.1
   O2 + H+ + NADPH + Tolbutamide c → H2O + NADP+ + 4 hydroxy tolbutamide  (cytosol)
   Genes: CYP2C9
   Evidence: PMID 15579107, 2827463, 3032244
   Note: tolbutamide 4 methyl hydroxylation assumed to take place on outer membrane - xenobiotic metabolism NJ

10. cytochrome P450 2D6
   O2 + H+ + NADPH + Debrisoquine c → H2O + NADP+ + 4 hydroxy debrisoquine  (cytosol)
   Genes: CYP2D6
   Evidence: PMID 15579107
   Note: debrisoquine 4-hydroxylation assumed to take place on outer membrane NJ

11. cytochrome P450 2E1
   O2 + H+ + NADPH + 4-nitrophenolate → H2O + 2-hydroxy-4-nitrophenolate + NADP+  (cytosol)
   Genes: CYP2E1
   Evidence: PMID 15579107, 3233219
   Note: _4 nitrophenol 2-hydroxylation assumed to take place on outer membrane (xenobiotic metabolism) NJ

12. cytochrome P450 2F1
   O2 + H+ + NADPH + naphthalene → H2O + NADP+ + naphthalene epoxide  (cytosol)
   Genes: CYP2F1
   Evidence: PMID 15579107, 1974816
   Note: naphthalene epoxidation assumed to take place on outer membrane NJ

13. cytochrome P450 3A4
   O2 + H+ + NADPH + Nifedipine c → H2O + NADP+ + hydroxy nifedipine  (cytosol)
   Genes: CYP3A4
   Evidence: PMID 11726664, 15579107, 3460094
   Note: N-oxidation of nifedipine assumed to take place on outer membrane NJ

14. cytochrome P450 3A5
   O2 + H+ + NADPH + aflatoxin B1 → H2O + NADP+ + aflatoxin B1 exo-8,9-epoxide  (cytosol)
   Genes: CYP3A5
   Evidence: PMID 15579107
   Note: _8,9 epoxidation of aflatoxin assumed to take place on outer membrane NJ

15. cytochrome p450 4F12/4F2
   O2 + H+ + NADPH + Ebastine c → H2O + NADP+ + hydroxylated ebastine  (endoplasmic reticulum)
   Genes: CYP4F12
   Evidence: PMID 15579107
   Note: omega hydroxylation of ebastine NJ

Genes: SULT1A2, SULT1A1, SULT1A3, CYP4A11, CYP2A13, CYP2A6, CYP2C18, CYP2C19, CYP2C8, CYP2C9, CYP2D6, CYP2E1, CYP2F1, CYP3A4, CYP3A5, CYP4F12